Straboviridae anti-restriction nuclease
KEGG ortholog K27584

[Functional classification]
- KEGG Orthology (KO) > Not Included in Pathway or Brite > Unclassified: genetic information processing > Viral proteins
